3,5-dioxodecanoyl-CoA (cpd31921) in ModelSEED biochemistry

formula C31H46N7O19P3S, charge -4, mass 945.721; SMILES CCCCCC(=O)CC(=O)CC(=O)SCCNC(=O)CCNC(=O)[C@H](O)C(C)(C)COP(=O)([O-])OP(=O)([O-])OC[C@H]1O[C@@H](n2cnc3c(N)ncnc32)[C@H](O)[C@@H]1OP(=O)([O-])[O-]; InChIKey CFIAMSAKPMQXNK-HSJNEKGZSA-J

MetaCyc CPD-14687

Formed in:
- CoA + triketide pyrone => 3,5-dioxodecanoyl-CoA (rxn43626)
- 2 H+ + 2 Malonyl-CoA + Hexanoyl-CoA <=> 2 CoA + 2 CO2 + 3,5-dioxodecanoyl-CoA (rxn45502)
Consumed in:
- H+ + Malonyl-CoA + 3,5-dioxodecanoyl-CoA <=> CoA + CO2 + 3,5,7-Trioxododecanoyl-CoA (rxn43174)